Category: Grh/CP2
Organism: Homo sapiens
Source: UniProt family, family

Members (6):
GRHL1, GRHL2, GRHL3, TFCP2, TFCP2L1, UBP1